MNXR197106: reaction in the MetaNetX namespace

Reaction: S-adenosyl-L-homocysteine (MNXM1102167) + 17-O-acetylajmaline (MNXM1371714) + H(+) (MNXM1) = S-adenosyl-L-methionine (MNXM1363767) + 17-O-acetylnorajmaline (MNXM1371390)
Mass and charge balanced.
EC numbers: 2.1.1

The same reaction in each source database:
- MetaCyc RXN-8219: S-adenosyl-L-methionine + 17-O-acetylnorajmaline => 17-O-acetylajmaline + S-adenosyl-L-homocysteine + H+
